# EPS8 signaling adaptor family
Organism: Homo sapiens
Source: HGNC, mainclass

Members (4):
1. EPS8, EPS8L1, EPS8L2, EPS8L3